3,4-Dihydro-2-methylene-3-oxo-2H-1,4-benzoxazine-5-carboxylate <=> 3,4-Dihydro-7-hydroxy-2-methylene-3-oxo-2H-1,4-benzoxazine-5-carboxylate
KEGG reaction R11363

Equation
3,4-Dihydro-2-methylene-3-oxo-2H-1,4-benzoxazine-5-carboxylate <=> 3,4-Dihydro-7-hydroxy-2-methylene-3-oxo-2H-1,4-benzoxazine-5-carboxylate

Compounds
3,4-Dihydro-2-methylene-3-oxo-2H-1,4-benzoxazine-5-carboxylate (C21306, C10H7NO4)
3,4-Dihydro-7-hydroxy-2-methylene-3-oxo-2H-1,4-benzoxazine-5-carboxylate (C21307, C10H7NO5)

Substrate-product pairs
3,4-Dihydro-2-methylene-3-oxo-2H-1,4-benzoxazine-5-carboxylate / 3,4-Dihydro-7-hydroxy-2-methylene-3-oxo-2H-1,4-benzoxazine-5-carboxylate (RC00490)

Pathways
Biosynthesis of enediyne antibiotics (map01059)
Metabolic pathways (map01100)
Biosynthesis of secondary metabolites (map01110)

Modules
C-1027 benzoxazolinate moiety biosynthesis, chorismate => benzoxazolinyl-CoA (M00826)

Enzymes
(EC 1.14.-.-)

Orthologs
cytochrome P450 hydroxylase (sgcD3, K21177)

Comment
P450 hydroxylase
incomplete reaction
